Organism: Chelativorans sp. (strain BNC1)

Member: tRNA (guanine-N(7)-)-methyltransferase, gene trmB (Meso_3925), UniProt Q11BD3, EC 2.1.1.33
  guanosine(46) in tRNA + S-adenosyl-L-methionine = N(7)-methylguanosine(46) in tRNA + S-adenosyl-L-homocysteine [RHEA:42708]
  Evidence for the pathway: by sequence model

Pathway: N(7)-methylguanine-tRNA biosynthesis (trna modification) in Chelativorans sp. (strain BNC1).
